# Cytochrome b-c1 complex subunit Rieske, mitochondrial (RIP1, YEL024W, UniProt P08067); also called Complex III subunit 5, Rieske iron-sulfur protein, RISP, Ubiquinol-cytochrome c reductase iron-sulfur subunit

Organism: Saccharomyces cerevisiae S288C
EC: 7.1.1.8
Location: Mitochondrion
General function: Involved in oxidoreductase activity
Specific function: Component of the ubiquinol-cytochrome c reductase complex (complex III or cytochrome b-c1 complex), which is part of the mitochondrial respiratory chain that generates an electrochemical potential coupled to ATP synthesis. The complex couples electron transfer from ubiquinol to cytochrome c

## Pathways
Oxidative phosphorylation (PW002461); Oxidative phosphorylation (ec00190)

## Metabolites
Ubiquinone Q1; hydron; ubiquinol

## Gene Ontology
Component: cell part; membrane
Function: monovalent inorganic cation transmembrane transporter activity; catalytic activity; hydrogen ion transmembrane transporter activity; 2 iron, 2 sulfur cluster binding; ubiquinol-cytochrome-c reductase activity; oxidoreductase activity, acting on diphenols and related substances as donors; binding; metal cluster binding; iron-sulfur cluster binding; oxidoreductase activity; transporter activity; transmembrane transporter activity; substrate-specific transmembrane transporter activity; ion transmembrane transporter activity; cation transmembrane transporter activity; inorganic cation transmembrane transporter activity
Process: metabolic process; oxidation reduction

## References
PMID 3036836, PMID 2645276, PMID 9169868, PMID 17322287, PMID 1657998, PMID 2538628, PMID 10873857, PMID 11880631